A biochemical reaction

## Equation
3-Deoxy-D-manno-octulosonate + Oxygen <=> 8-Dehydro-3-deoxy-D-manno-octulosonate + Hydrogen peroxide

## Compounds
Oxygen (C00007, O2)
Hydrogen peroxide (C00027, H2O2)
3-Deoxy-D-manno-octulosonate (C01187, C8H14O8)
8-Dehydro-3-deoxy-D-manno-octulosonate (C21332, C8H12O8)

## Substrate-product pairs
3-Deoxy-D-manno-octulosonate / 8-Dehydro-3-deoxy-D-manno-octulosonate (RC03427)

Name of this reaction: 3-deoxy-D-manno-octulosonate:oxygen 8-oxidoreductase
KEGG reaction R11394

## Enzymes
3-deoxy-alpha-D-manno-octulosonate 8-oxidase (EC 1.1.3.48)

## Orthologs
3-deoxy-alpha-D-manno-octulosonate 8-oxidase (kdnB, K19714)

## Cross-references
RHEA: 46891
